Operon: yoaE
Species: Escherichia coli K-12 MG1655
Database: RegulonDB 14.5
Location: 1900029-1901585, reverse strand
Promoter sequences: the transcription start is the capital letter

Genes in order:
1. yoaE (b1816): TerC family inner membrane protein YoaE

Transcription units:
- yoaE, from promoter yoaEp (sigma70), start -187 from yoaE, sequence ttcgtttgcaaaggaaggtaaatctttgccaaatcagaggcgtctctgatatgtttaactCccgtttaacaaccatggagt. Weak evidence.
